CCZ1B: pathway-derived functional interactions
Reactome functional interaction network. Organism: Homo sapiens.

CCZ1B acts on [catalysis] CHM, CHML, GDI1, GDI2, RAB7A.
CCZ1B is functionally linked, without direction, to [same complex] MON1A.